Equation: creatinine + H2O + H(+) = N-methylhydantoin + NH4(+)
Left side:
- creatinine: CHEBI:16737; formula C4H7N3O, charge 0; SMILES CN1CC(=O)NC1=N
- H2O [water]: CHEBI:15377; formula H2O, charge 0; SMILES O
- H(+) [hydron]: CHEBI:15378; formula H, charge 1; SMILES [H+]
Right side:
- N-methylhydantoin: CHEBI:16354; formula C4H6N2O2, charge 0; SMILES CN1CC(=O)NC1=O
- NH4(+) [ammonium]: CHEBI:28938; formula H4N, charge 1; SMILES [NH4+]
Reaction SMILES (left to right): CN1CC(=O)NC1=N.[H]O[H].[H+]>>CN1CC(=O)NC1=O.[H][N+]([H])([H])[H]
Status: approved, chemically balanced.

Literature: PMID:4826874

Enzyme classification: EC 3.5.4.21, creatinine deaminase
Gene Ontology function: GO:0047790 creatinine deaminase activity
Cross-references: MetaCyc CREATININE-DEAMINASE-RXN; KEGG R02922
Rhea entry RHEA:12681.
